Kinetic measurements of one enzymatic reaction
Bacillus subtilis: glucose 1-dehydrogenase (EC 1.1.1.47).
  forward direction; pH 7.8, 23 °C; concentration(unknown compound) 0.0025 mg/ml, Km(NAD+) 0.00024 ± 6e-05 M, concentration(2-Deoxy-D-glucose) 0.1 M, Vmax 0.0007 ± 8.333e-05 mol s^-1 g^-1
  forward direction; pH 7.8, 23 °C; concentration(unknown compound) 0.0025 mg/ml, Vmax 0.0009833 ± 6.667e-05 mol s^-1 g^-1, concentration(NAD+) 0.0005 M, Km(2-Deoxy-D-glucose) 0.0478 ± 0.0051 M

Reaction: NAD+ + 2-Deoxy-D-glucose <-> 2-Deoxy-D-glucono-1,5-lactone + NADH (SABIO-RK)